# CadR-PbrR regulon

Organism: Mesorhizobium sp. BNC1
Source: RegPrecise 3
Regulator type: Transcription factor
Regulation mode: activator
Size: 7 genes in 4 operons
Method: comparative genomics reconstruction; positions are relative to the first gene's start codon

Regulated operons:
- PF00501-czcD. Sites: ATTCTTTAGTGGCTACAGAAT at -280 (score 5); ATTCTGTAGTGGCCACAGGAA at -64 (score 4.4). Genes: PF00501 (Meso_4216): Coenzyme F390 synthetase; czcD (Meso_4214): Co/Zn/Cd efflux protein.
- cadR2-Meso_4425-czcD. Site: ATGCTTTAGTCGCCAGAGGAT at -34 (score 5.1). Genes: cadR2 (Meso_4426): Cadmium resistance transcriptional regulator, MerR family; Meso_4425: hypothetical protein; czcD (Meso_4424): Co/Zn/Cd efflux protein.
- cadA2. Site: ACCCTCTAGCTGCTATAGGTC at -57 (score 5.3). Genes: cadA2 (Meso_4129): Lead, cadmium, zinc and mercury transporting ATPase (EC 3.6.3.3).
- cadA. Site: CTCCTATAGTCACTAGAGGAA at -57 (score 6.2). Genes: cadA (Meso_2849): Lead, cadmium, zinc and mercury transporting ATPase (EC 3.6.3.3).

Biological process: Lead resistance; Cadmium resistance
Effector: Lead ion, (Pb2+); Cadmium, ion (Cd2+)
Regulator family: MerR
Regulator locus tag: Meso_4426, Meso_4119, Meso_2848, Meso_4217
Regulog: CadR-PbrR - Rhizobiales
